# SH3YL1
Organism: Homo sapiens
Identifier: Q96HL8
Protein name: SH3 domain-containing YSC84-like protein 1

Regulation collected from pathway and interaction resources:
- Binding partners, no direction known: GFAP [HPRD, IntAct, SPIKE; PMID 16189514, 25416956]; SH3D19 [HINT, HPRD, HuRI, IntAct; PMID 12615363, 33961781, 25416956, 32296183]; VIM [HPRD, SPIKE; PMID 16169070]; VPS37B [BioGRID, HuRI, IntAct; PMID 31492760, 21516116, 25416956, 32296183]

Intercellular roles and location: intracellular